TrpR regulon
Vibrio cholerae O1 biovar eltor str. N16961, RegPrecise 3

Biological process: Tryptophan biosynthesis
Effector: Tryptophan
Regulator family: TrpR
Regulator locus tag: VC0701
Regulog: TrpR - Vibrionales
Regulator type: Transcription factor
Regulation mode: repressor
Size: 7 genes in 2 operons
Method: comparative genomics reconstruction; positions are relative to the first gene's start codon

Regulated operons:
- COG0733. Site: TGTACTAGTTAACTAGTGTG at -41 (score 6.1). Genes: COG0733 (VC2283): Predicted tryptophan transporter, SNF family.
- trpE-trpD_a-trpD_b-trpC-trpB-trpA. Site: CGCACTAGTTAACTAGTACG at -294 (score 6.5). Genes: trpE (VC1174): Anthranilate synthase, aminase component (EC 4.1.3.27); trpD_a (VC1173): Anthranilate synthase, amidotransferase component (EC 4.1.3.27); trpD_b (VC1172): Anthranilate phosphoribosyltransferase (EC 2.4.2.18); trpC (VC1171): Indole-3-glycerol phosphate synthase (EC 4.1.1.48) / Phosphoribosylanthranilate isomerase (EC 5.3.1.24); trpB (VC1170): Tryptophan synthase beta chain (EC 4.2.1.20); trpA (VC1169): Tryptophan synthase alpha chain (EC 4.2.1.20).
